MNXR137090: 2-Methylmaleate transport via proton symport

Reaction: 2 PMF (MNXM01) [side 1] + 2-methylmaleate (MNXM1371056) [side 1] = 2 PMF (MNXM01) [side 2] + 2-methylmaleate (MNXM1371056) [side 2]
Mass and charge balanced. Transport between compartments.

The same reaction in each source database:
- ModelSEED rxn12572 (2-Methylmaleate transport via proton symport): 2 H+ [outside] + Citraconate [outside] = 2 H+ [inside] + Citraconate [inside]
